Delmadinone (INN)
KEGG drug D07783

Properties:
- Formula: C21H25ClO3
- Exact mass: 360.1492
- Mol weight: 360.87

Efficacy:
- Androgen receptor antagonist

Targets:
- NR3C4 (AR)
- NR3A (ESR)

Pathways of the targets:
- Estrogen signaling pathway (hsa04915)

Class:
- Antineoplastic
- DG01591  Androgen receptor antagonist

Classification:
- Drug groups > Antineoplastic > DG01591  Androgen receptor antagonist > DG02935  Delmadinone
- Target-based classification of drugs > Nuclear receptors > Estrogen like receptors > Estrogen receptor > NR3A (ESR)
- Target-based classification of drugs > Nuclear receptors > Estrogen like receptors > 3-Ketosteroid receptor > NR3C4 (AR)

Comment:
- Progestin
- Chemical structure group: DG02935

Cross-references:
- CAS: 15262-77-8
- PubChem: 96024481
- LigandBox: D07783
- J-GLOBAL: J8.537E
